Pathway figure: The Fe-S biogenesis proteins, ISCA and C1orf69 (Iba57 homologue), may impact heme synthesis by affecting the production of succinyl-CoA, a substrate of heme synthesis
Paper: Erythropoiesis and Iron Sulfur Cluster Biogenesis. Hong Ye, et al. Adv Hematol. 2010;2010:329394. PMC2939393, F1
Text mining of the figure suggests these Homo sapiens genes: IBA57, FES, PDC, FECH, ALAS2
Text mining of the figure suggests these Mus musculus genes: Iba57, Fes, Pdc, Fech, Alas2

Caption: The Fe-S biogenesis proteins, ISCA and C1orf69 (Iba57 homologue), may impact heme synthesis by affecting the production of succinyl-CoA, a substrate of heme synthesis. This proposed role is highly hypothetical and has not been shown in organisms that perform erythropoiesis. The ISCA- C1orf69 complex provides Fe-S clusters for lipoate synthase as suggested in yeast [], which produces lipoate for a subunit of the pyruvate dehydrogenase complex (PDC). PDC converts pyruvate into acetyl-CoA, which enters the citric acid cycle to form citrate. The ISCA- C1orf69 complex provides the Fe-S cluster for mitochondrial aconitase, which converts citrate to isocitrate, which leads to synthesis of succinyl-CoA, a substrate for the first step in heme biosynthesis. All proteins are in the matrix. Other Fe-S proteins important in heme biosynthesis are ferrochelatase, which is unstable without its [2Fe-2S] cluster, and IRP1, which represses synthesis of ALAS2 when it lacks an Fe-S cluster. In the heme synthesis pathway, succinyl-CoA and glycine are condensed into 5-aminolevulinic acid (ALA). The subsequent six steps take place either in cytosol or in the intermembrane space of mitochondria. The last step is the insertion of a ferrous iron into protoporphyrin IX by ferrochelatase (FECH) to result in heme formation.
